# Nrg4
Organism: Mus musculus
Protein name: Pro-neuregulin-4, membrane-bound isoform

Receptors in cell-cell communication lists:
Erbb4 (Receptor tyrosine-protein kinase erbB-4): listed by Baccin 2020, Cain 2020, CellChatDB v2, CellTalkDB, ConnectomeDB2025, NicheNet v1, OmniPath ligrecextra, Skelly 2018, Yuzwa 2016; NRG signalling; secreted signaling; KEGG: mmu04012; inferred from the human pair; stimulation; GrowthFactor; secreted ligand; curators' verdict: not expressed; PMID 17432114, 10348342, 23331499, 14967450, 7477375, 18988627
Egfr (Epidermal growth factor receptor): listed by Cain 2020, LIANA mouse consensus, NicheNet v1, OmniPath ligrecextra, Skelly 2018; predicted; PMID 32196115
Erbb2 (Receptor tyrosine-protein kinase erbB-2): listed by Cain 2020, NicheNet v1, OmniPath ligrecextra, Skelly 2018; predicted; PMID 32196115
Erbb2+Erbb4: listed by CellChatDB v2, LIANA mouse consensus; NRG signalling; secreted signaling; KEGG: mmu04012
Erbb3 (Receptor tyrosine-protein kinase erbB-3): listed by NicheNet v1; predicted